plata_orig_xml (BioModels MODEL2408040005): Redox RedoxMetabolism
Organism: an unnamed organism
31 reactions and 17 genes.

reaction | equation | compartment | EC | gene rule | PMID
Glutamate-cysteine ligase | ATP + L_Cysteine + L_Glutamate => ADP + gamma L Glutamyl L cysteine + H + Phosphate | cytoplasm | 6.3.2.2 | PFI0925w | -
Glutathione synthase | ATP + gamma L Glutamyl L cysteine + Glycine => ADP + Reduced_glutathione + H + Phosphate | cytoplasm | 6.3.2.3 | PFE0605c | -
Protein disulfide-isomerase | protein disulfide isomerase II oxidized + 2 Reduced_glutathione => protein disulfide isomerase II reduced + Oxidized_glutathione | cytoplasm | 5.3.4.1 | (MAL8P1_17) or (PF11_0352) or (PF13_0272) or (PF14_0694) or (PFI0950w) | -
GTHOXte | Oxidized_glutathione [cytoplasm] => Oxidized_glutathione [extracellular] | several | - | PFA0590w | -
Oxidized glutathione irreversible uniport | Oxidized_glutathione [extracellular] => Oxidized_glutathione [cytoplasm] | several | - | - | -
Glutathione oxidoreductase | Oxidized_glutathione + H + Nicotinamide adenine dinucleotide phosphate reduced <=> 2 Reduced_glutathione + NADP+ | cytoplasm | 1.8.1.7 | PF14_0192 | -
Protein disulfide-isomerase | periplasmic disulfide isomerasethiol disulphide oxidase oxidized + 2 Reduced_glutathione => periplasmic disulfide isomerasethiol disulphide oxidase reduced + Oxidized_glutathione | cytoplasm | 5.3.4.1 | (MAL8P1_17) or (PF11_0352) or (PF13_0272) or (PF14_0694) or (PFI0950w) | -
GTHRDte | Reduced_glutathione [cytoplasm] => Reduced_glutathione [extracellular] | several | - | PFA0590w | -
GTHRDti | Reduced_glutathione [extracellular] => Reduced_glutathione [cytoplasm] | several | - | - | -
GST12_c | Reduced_glutathione + protein_t => gthox_protein | cytoplasm | 2.5.1.18 | PF3D7_1419300 | -
G_Protein_t | gthox_protein [cytoplasm] => gthox_protein [extracellular] | several | - | PFA0590w | -
GST12_e | Reduced_glutathione + protein_t => gthox_protein | extracellular | 2.5.1.18 | PF3D7_1121600 | -
Protein disulfide-isomerase | periplasmic protein disulfide isomerase I reduced [extracellular] + Ubiquinone_8 [cytoplasm] => periplasmic protein disulfide isomerase I oxidized [extracellular] + Ubiquinol_8 [cytoplasm] | several | 5.3.4.1 | (MAL8P1_17) or (PF11_0352) or (PF13_0272) or (PF14_0694) or (PFI0950w) | -
SPODMc | 2 H + 2 o2s => Hydrogen_peroxide + O2 | cytoplasm | 1.15.1.1 | PF08_0071 | -
SPODM_mt | 2 H + 2 o2s => Hydrogen_peroxide + O2 | mitochondria | 1.15.1.1 | PFF1130c | -
GTHOr[ap] | H + Nicotinamide adenine dinucleotide phosphate reduced + gthox <=> NADP+ + 2 gthrd | apicoplast | 1.8.1.7 | PF14_0192 | -
Trdox_tmt | trdox [mitochondria] <=> Oxidized_thioredoxin [cytoplasm] | several | - | - | -
thioredoxin-disulfide reductase | H + Nicotinamide adenine dinucleotide phosphate reduced + Oxidized_thioredoxin => NADP+ + Reduced_thioredoxin | cytoplasm | 1.8.1.9 | PFI1170c | -
RNDR5 | Reduced_thioredoxin + UTP => dUDP + H2O + Oxidized_thioredoxin | cytoplasm | 1.17.4.1 | (PF10_0154) and (PF14_0053) and (PF14_0352) | -
Ribonucleoside-diphosphate reductase (ADP) | ADP + Reduced_thioredoxin => dADP + H2O + Oxidized_thioredoxin | cytoplasm | 1.17.4.1 | (PF10_0154) and (PF14_0053) and (PF14_0352) | -
Ribonucleoside-diphosphate reductase (GDP) | GDP + Reduced_thioredoxin => dGDP + H2O + Oxidized_thioredoxin | cytoplasm | 1.17.4.1 | (PF10_0154) and (PF14_0053) and (PF14_0352) | -
Ribonucleoside-diphosphate reductase (CDP) | CDP + Reduced_thioredoxin => dCDP + H2O + Oxidized_thioredoxin | cytoplasm | 1.17.4.1 | (PF10_0154) and (PF14_0053) and (PF14_0352) | -
Ribonucleoside-diphosphate reductase (UDP) | Reduced_thioredoxin + UDP => dUDP + H2O + Oxidized_thioredoxin | cytoplasm | 1.17.4.1 | (PF10_0154) and (PF14_0053) and (PF14_0352) | -
Boundary reactions, extracellular, leaves the system: gthox_protein.
Boundary reactions, cytoplasm, both ways: ROOH; ROH; proteinSHSH.
Boundary reactions, apicoplast, both ways: ROOH; ROH; proteinSHSH.
Boundary reactions, mitochondria, both ways: proteinSHSH.

Genes: PFI0925w, PFE0605c, PFI1170c, MAL8P1_17, PF11_0352, PF13_0272, PF14_0694, PFI0950w, PF10_0154, PF14_0053, PF14_0352, PF08_0071, PFF1130c, PFA0590w, PF14_0192, PF3D7_1419300, PF3D7_1121600